Complex: H+-transporting ATPase, vacuolar
Organism: Saccharomyces cerevisiae S288C
Source: CYC2008 curated catalogue

Subunits:
1. CUP5
2. PPA1
3. TFP1
4. TFP3
5. VMA10
6. VMA13
7. VMA2
8. VMA4
9. VMA5
10. VMA6
11. VMA7
12. VMA8
13. VPH1

Method: Co-localization, Biochemical Activity
References: PMID 11592965